MAP2K6
Type: protein
Organism: Homo sapiens
Identifier: P52564
Protein name: Dual specificity mitogen-activated protein kinase kinase 6

Curated causal relations that act on it:
MAP3K3 (Mitogen-activated protein kinase kinase kinase 3) up-regulates MAP2K6 (indirect).
  Evidence (PMID 10347227; Homo sapiens): However, the autocatalytic activities of both mkk6 and mkk7 were enhanced by their coexpression with either mekk3 or mekk2.

TAOK2 (Serine/threonine-protein kinase TAO2) up-regulates the activity of MAP2K6 by binding.
  Evidence (PMID 10497253; Homo sapiens): Cotransfection experiments suggested that tao2 selectively activates mek3 and mek6 but not meks 1, 4, or 7.

EIF2AK2 (Interferon-induced, double-stranded RNA-activated protein kinase) up-regulates the activity of MAP2K6 by phosphorylation.
  Evidence (PMID 15229216; Homo sapiens): Consistent with this observation, PKR was capable of activating MKK6 as assessed in a coupled kinase assay containing the components of the p38 MAPK pathway. In vitro kinase assays revealed that MKK6 was efficiently phosphorylated by PKR, and this could be inhibited by 2-aminopurine.

MAP2K6 (Dual specificity mitogen-activated protein kinase kinase 6) up-regulates the activity of MAP2K6 by phosphorylation.
  Evidence (PMID 10347227; Homo sapiens, HEK-293 cell): However, the autocatalytic activities of both mkk6 and mkk7 were enhanced by their coexpression with either mekk3 or mekk2.

MAP3K1 (Mitogen-activated protein kinase kinase kinase 1) up-regulates MAP2K6 by phosphorylation at Thr211 (LVDSVAKtIDAGCKP).
  Evidence (PMID 9712898; Homo sapiens): Both wild type and kinase-inactive mutant rip immunoprecipitates can active mkk6 in vitrohe sapks are activated by at least two meks, sapk/erk kinase-1 (sek1, also called mapk-kinase (mkk)) and mkk7

MAP3K4 (Mitogen-activated protein kinase kinase kinase 4) up-regulates the activity of MAP2K6 by phosphorylation.
  Evidence (PMID 9305639; Homo sapiens, COS-7 cell): These results, therefore, suggest that mtk1 directly phosphorylates and activates mkk3, mkk6 and sek1.
  Evidence (PMID 9841871; Homo sapiens, HEK-293 cell): When truncated mapkkk4 (deltamapkkk4) was overexpressed in hek293 cells, it was constitutively activeco-expressed map kinase kinase (mkk)-1, mkk-4, mkk-3 and mkk-6 were activated in vivo by deltamapkkk4. All of the above mkks purified from escherichia coli were phosphorylated and activated by deltamapkkk4 immunoprecipitates in vitro.

MAP3K5 (Mitogen-activated protein kinase kinase kinase 5) up-regulates the activity of MAP2K6 by phosphorylation.
  Evidence (PMID 8974401; Homo sapiens, COS-7 cell): A MAP kinase kinase kinase (MAPKKK), termed ASK1, was identified that activated two different subgroups of MAP kinase kinases (MAPKK), SEK1 (or MKK4) and MKK3/MAPKK6 (or MKK6), which in turn activated stress-activated protein kinase (SAPK, also known as JNK; c-Jun amino-terminal kinase) and p38 subgroups of MAP kinases, respectively.

MAP3K7 (Mitogen-activated protein kinase kinase kinase 7) up-regulates the activity of MAP2K6 by phosphorylation.
  Evidence (PMID 11460167; Homo sapiens): The activity of tak1 to phosphorylate mkk6, which activates the jnk-p38 kinase pathway, is directly regulated by k63-linked polyubiquitination
  Evidence (PMID 21902831; Homo sapiens): Tak1 can phosphorylate and activate map kinase kinase 3/6 (mkk3/6), and numerous studies have demonstrated a requirement for mkk3/6 activity in the initiation of myoblast differentiation, again in a p38-dependent manner.

TAOK2 (Serine/threonine-protein kinase TAO2) up-regulates the activity of MAP2K6 by phosphorylation at Ser207 (ISGYLVDsVAKTIDA).
  Evidence (PMID 11279118; Homo sapiens, HEK-293 cell): Suggesting that tao2 selectively activates mek3 and mek6 of the p38 pathway in intact cells